Carbenicillin Drug Metabolism Action Pathway (PW144695)

Organism: Homo sapiens
Category: Drug Action

Compounds and other labels in the diagram
Carbenicillin